Type: protein
Organism: Homo sapiens

Curated causal relations that act on it:
Ub:E2 (complex: E2 conjugating enzyme, Ubiquitin) up-regulates the activity of [this protein] by ubiquitination.
  Evidence (PMID 34199813; Homo sapiens): The ubiquitination process is mediated sequentially by three classes of enzymes consisting of a Ub-activating enzyme E1, a Ub-conjugating enzyme E2, and a Ub ligase E3. Ub is first activated by E1 in an adenosine 5′-triphosphate (ATP)-dependent manner t

Regulated entity: UBOX5
Identifier: O94941
Protein name: RING finger protein 37